Pathway: CTP biosynthesis via de novo pathway
Organism: Listeria innocua serovar 6a (strain ATCC BAA-680 / CLIP 11262)

Class: Pyrimidine metabolism

Sub-pathway: UDP from UMP (UMPK route)
Step 1 of 1: Uridylate kinase, gene pyrH (lin1350), UniProt P65928, EC 2.7.4.22
  UMP + ATP = UDP + ADP [RHEA:24400]
  Regulation: Allosterically activated by GTP. Inhibited by UTP.
  Location: Cytoplasm
  Function: Catalyzes the reversible phosphorylation of UMP to UDP.
  Evidence for the pathway: by sequence model

Sub-pathway: CTP from UDP
Step 2 of 2: CTP synthase, gene pyrG (lin2704), UniProt Q927T4, EC 6.3.4.2
  UTP + L-glutamine + ATP + H2O = CTP + L-glutamate + ADP + phosphate + 2 H(+) [RHEA:26426]
  L-glutamine + H2O = L-glutamate + NH4(+) [RHEA:15889]
  UTP + NH4(+) + ATP = CTP + ADP + phosphate + 2 H(+) [RHEA:16597]
  Regulation: Allosterically activated by GTP, when glutamine is the substrate; GTP has no effect on the reaction when ammonia is the substrate. The allosteric effector GTP functions by stabilizing the protein conformation that binds the tetrahedral intermediate(s) formed during glutamine hydrolysis. Inhibited by the product CTP, via allosteric rather than competitive inhibition.
  Function: Catalyzes the ATP-dependent amination of UTP to CTP with either L-glutamine or ammonia as the source of nitrogen. Regulates intracellular CTP levels through interactions with the four ribonucleotide triphosphates.
  Evidence for the pathway: by sequence model
